Reaction: phosphatidylethanolamine + alpha-Kdo-(2->4)-alpha-Kdo-(2->6)-lipid A (E. coli) = 7-O-[2-aminoethoxy(hydroxy)phosphoryl]-alpha-Kdo-(2->4)-alpha-Kdo-(2->6)-lipid A + 1,2-Diacyl-sn-glycerol
Mass and charge balanced.
Compounds:
- phosphatidylethanolamine (MNXM115; chebi:16038), C7H12NO8P*2, charge 0, SMILES [*]C(=O)OCC(COP(=O)(O)OCCN)OC([*])=O
- alpha-Kdo-(2->4)-alpha-Kdo-(2->6)-lipid A (E. coli) (MNXM730505; chebi:58540), C110H196N2O39P2, charge -6, SMILES CCCCCCCCCCCCCC(=O)O[C@H](CCCCCCCCCCC)CC(=O)O[C@@H]1[C@@H](NC(=O)C[C@@H](CCCCCCCCCCC)OC(=O)CCCCCCCCCCC)[C@H](OC[C@H]2O[C@H](OP(=O)([O-])[O-])[C@H](NC(=O)C[C@H](O)CCCCCCCCCCC)[C@@H](OC(=O)C[C@H](O)CCCCCCCCCCC)[C@@H]2O)O[C@H](CO[C@]2(C(=O)[O-])C[C@@H](O[C@]3(C(=O)[O-])C[C@@H](O)[C@@H](O)[C@@H]([C@H](O)CO)O3)[C@@H](O)[C@@H]([C@H](O)CO)O2)[C@H]1OP(=O)([O-])[O-]
- 7-O-[2-aminoethoxy(hydroxy)phosphoryl]-alpha-Kdo-(2->4)-alpha-Kdo-(2->6)-lipid A (MNXM731246; chebi:60085), C112H202N3O42P3, charge -6, SMILES CCCCCCCCCCCCCC(=O)O[C@H](CCCCCCCCCCC)CC(=O)O[C@@H]1[C@@H](NC(=O)C[C@@H](CCCCCCCCCCC)OC(=O)CCCCCCCCCCC)[C@H](OC[C@H]2O[C@H](OP(=O)([O-])[O-])[C@H](NC(=O)C[C@H](O)CCCCCCCCCCC)[C@@H](OC(=O)C[C@H](O)CCCCCCCCCCC)[C@@H]2O)O[C@H](CO[C@]2(C(=O)[O-])C[C@@H](O[C@]3(C(=O)[O-])C[C@@H](O)[C@@H](O)[C@@H]([C@@H](CO)OP(=O)([O-])OCC[NH3+])O3)[C@@H](O)[C@@H]([C@H](O)CO)O2)[C@H]1OP(=O)([O-])[O-]
- 1,2-Diacyl-sn-glycerol (MNXM738570; keggC:C00641), C5H6O5*2, charge 0, SMILES [*]C(=O)OCC(CO)OC([*])=O

The same reaction in each source database:
- KEGG: Phosphatidylethanolamine + KDO2-lipid A <=> 1,2-Diacyl-sn-glycerol + PEtN-KDO2-lipid A

Names: phosphatidylethanolamine:KDO2-lipid-A 7''-O-ethanolaminephosphotransferase; Kdo2-lipid A phosphoethanolamine 7''-transferase
EC numbers: 2.7.8.42 (Kdo2-lipid A phosphoethanolamine 7''-transferase)
Source identifiers: KEGG R11204
MetaNetX MNXR114502
